Curated chemical-gene interactions, Comparative Toxicogenomics Database (part 2 of 2)
Organism: Cavia porcellus

- XK, XKR5, XPO1, XPO4, XPOT, XRN2, YAE1, YBX2, YDJC, YJEFN3, YKT6, YOD1, YPEL1, YPEL5, YRDC, YTHDC1, YTHDF2, YWHAG, YWHAH, YWHAQ, YWHAZ, ZBED4, ZBP1, ZBTB10, ZBTB11, ZBTB18, ZBTB2, ZBTB21, ZBTB32, ZBTB34, ZBTB7B, ZBTB8A, ZC3H12A, ZC3H12D, ZC3H15, ZC3H4, ZC3H8, ZC3HC1, ZCCHC10, ZCCHC14, ZCCHC2, ZDHHC13, ZDHHC17, ZDHHC5, ZEB2, ZFAND2A, ZFAND5, ZFHX2, ZFHX4, ZFP28, ZFP36, ZFP36L2, ZGLP1, ZKSCAN2, ZKSCAN5, ZMAT3, ZMIZ2, ZMPSTE24, ZMYND10, ZMYND15, ZMYND19, ZMYND8, ZNF10, ZNF12, ZNF131, ZNF143, ZNF146, ZNF202, ZNF207, ZNF217, ZNF219, ZNF250, ZNF275, ZNF280B, ZNF292, ZNF296, ZNF316, ZNF319, ZNF354C, ZNF367, ZNF382, ZNF397, ZNF398, ZNF410, ZNF484, ZNF502, ZNF503, ZNF518B, ZNF568, ZNF622, ZNF639, ZNF668, ZNF692, ZNF704, ZNF710, ZNF746, ZNF792, ZNF800, ZNF821, ZNRD2, ZRSR2, ZSCAN20, ZSCAN25, ZSWIM3, ZSWIM6, ZSWIM9, ZUP1, ZWILCH, ZWINT, ZYG11A, ZYX (PMID 34492290)

The compound results in decreased expression of mRNA:
- A1CF, AADAT, AAMDC, AASS, AATK, ABAT, ABCA3, ABCA6, ABCA9, ABCB11, ABCB6, ABCB7, ABCB8, ABCC12, ABCC6, ABCC8, ABCD1, ABHD10, ABHD11, ABHD14B, ABHD15, ABHD16A, ABHD18, ABI3BP, ABLIM1, ABLIM3, ABRACL, ABRAXAS1, ABTB1, ABTB2, ACAA1, ACAA2, ACAD10, ACAD11, ACAD8, ACAD9, ACADM, ACADS, ACADSB, ACAT1, ACAT2, ACBD5, ACKR2, ACLY, ACMSD, ACO1, ACO2, ACOT12, ACOT4, ACOT7, ACOX1, ACOX2, ACOX3, ACP2, ACSF3, ACSL1, ACSM3, ACSM4, ACSS2, ACSS3, ACTG2, ACTR1B, ACY3, ADAM22, ADAM33, ADAMTS12, ADAMTS13, ADAMTS14, ADAMTS16, ADAMTS18, ADAMTSL2, ADAMTSL5, ADAP1, ADAR, ADCK2, ADCK5, ADCY5, ADCY9, ADD3, ADGRA3, ADGRD1, ADH5, ADHFE1, ADI1, ADIPOQ, ADK, ADPRH, ADRA1A, ADRA2B, AFM, AFMID, AGA, AGBL2, AGFG2, AGL, AGMAT, AGO1, AGPAT2, AGT, AGXT, AGXT2, AHCYL1, AHSG, AIF1L, AIFM1, AIFM2, AIG1, AK3, AKAP1, AKAP8L, AKNA, AKR1A1, AKR1D1, AKR7A2, ALAD, ALAS2, ALB, ALCAM, ALDH16A1, ALDH1A2, ALDH1L1, ALDH2, ALDH3A2, ALDH4A1, ALDH5A1, ALDH6A1, ALDH7A1, ALDH8A1, ALDH9A1, ALDOB, ALG2, ALG6, ALKAL2, ALOX5, ALPK1, ALPK3, ALS2CL, AMBP, AMDHD1, AMDHD2, AMER1, AMIGO1, AMN1, AMOT, AMT, ANGEL1, ANGPT2, ANGPTL1, ANGPTL3, ANGPTL4 (PMID 34492290)
- ANGPTL6, ANKAR, ANKMY1, ANKRD2, ANKRD42, ANKRD6, ANKRD9, ANKS1A, ANKS4B, ANKZF1, ANO1, ANO3, ANTKMT, ANTXR1, ANTXR2, ANXA13, ANXA9, AOC1, AOX1, AP4B1, AP5S1, APBB3, APC, APCDD1, APCS, APELA, APH1B, APLP2, APOA2, APOA4, APOA5, APOB, APOC1, APOC2, APOC3, APOC4, APOD, APOE, APOF, APOH, APOOL, APP, APPL2, APRT, AQP5, AQP9, ARB2A, ARFGAP1, ARFGAP3, ARFGEF3, ARFIP2, ARG1, ARHGAP24, ARHGAP26, ARHGAP32, ARHGAP44, ARHGEF10L, ARHGEF12, ARHGEF26, ARHGEF28, ARID4B, ARL3, ARL6IP4, ARMC10, ARMC2, ARMH1, ARNT, ARSA, ARSB, ARSG, ARSK, ARVCF, ASAP3, ASB2, ASB5, ASB8, ASGR1, ASH2L, ASL, ASPDH, ASPG, ASPN, ASPSCR1, ASS1, ASTN2, ATG10, ATG13, ATG14, ATG16L2, ATG7, ATG9A, ATL2, ATOSA, ATOX1, ATP11C, ATP5F1A, ATP5F1C, ATP5MC1, ATP5ME, ATP5MG, ATP5MK, ATP5PO, ATP6V0A4, ATP7B, ATP8A2, ATP9B, ATR, ATRAID, ATXN10, ATXN7L3B, AUH, AZGP1, B3GALT6, B3GNTL1, B4GALT2, B4GALT7, B4GAT1, BAAT, BACE1, BACH2, BAHCC1, BBOX1, BBS1, BBS10, BBS2, BBS7, BBS9, BBX, BCAP29, BCAP31, BCAR3, BCAS3, BCHE, BCKDHA, BCKDHB, BCL2L14, BCL6, BCO1, BCO2, BCORL1, BDH2, BEND5, BEND6, BEX3, BGLAP, BHMT, BHMT2, BLOC1S5, BLTP3B, BLVRA (PMID 34492290)
- BMF, BMP1, BMP5, BMPR1A, BMPR1B, BMX, BNIP3, BNIP3L, BOK, BOLA3, BPHL, BRAT1, BRD10, BRI3, BRINP2, BRPF3, BRS3, BRWD3, BTBD2, BTBD6, BTBD9, BTD, BTRC, BUD13, C1QTNF3, C1RL, C1S, C2, C2CD5, C3, C4BPA, C4BPB, C6, C8A, C8B, C8G, CA5A, CA8, CABLES1, CABP4, CACNA1D, CADPS2, CALCOCO1, CALD1, CALML4, CALR, CAMK2G, CAMK2N1, CAPN11, CAPN12, CAPRIN1, CARD11, CASKIN2, CASP2, CASTOR2, CAT, CBLN3, CBR4, CBS, CBX7, CCBE1, CCDC107, CCDC134, CCDC149, CCDC15, CCDC150, CCDC152, CCDC167, CCDC169, CCDC190, CCDC191, CCDC194, CCDC34, CCDC40, CCDC51, CCDC61, CCDC69, CCDC78, CCDC87, CCDC91, CCDC93, CCNF, CCNI, CCS, CD14, CD19, CD209, CD320, CD3D, CD3E, CD3G, CD46, CD47, CD5L, CD79A, CD81, CD82, CDC14B, CDC26, CDC37L1, CDC42EP2, CDC42EP4, CDH23, CDH4, CDH5, CDH6, CDHR3, CDHR5, CDIN1, CDK19, CDK5, CDK5RAP2, CDKAL1, CDKL1, CDKN1B, CDKN3, CDNF, CDON, CDR2, CEBPA, CELSR2, CENATAC, CENPF, CEP131, CEP85L, CES1D, CES4A, CETN2, CETP, CFAP20DC, CFAP57, CFB, CFH, CFI, CGNL1, CHCHD10, CHCHD7, CHD1L, CHD6, CHDH, CHID1, CHLSN, CHM, CHMP6, CHP1, CHPT1, CHRNB4, CHRNE, CIAO3, CILK1 (PMID 34492290)
- CIMIP4, CISD3, CIT, CKM, CLASP2, CLCC1, CLCN4, CLDN14, CLDN15, CLEC14A, CLEC4F, CLEC4G, CLIC5, CLIP3, CLMN, CLN6, CLPX, CLRN2, CLSTN1, CLSTN3, CLUH, CLVS1, CLYBL, CMBL, CMC1, CMSS1, CMTM8, CMTR2, CNNM3, CNP, CNPY3, CNR2, CNTNAP1, CNTROB, COASY, COBL, COG4, COG8, COL11A1, COL18A1, COL24A1, COL26A1, COL4A4, COL4A5, COL8A1, COLEC11, COMMD1, COMMD4, COMMD5, COMT, COPZ1, COPZ2, COQ5, COQ8A, COQ8B, COX1, COX3, COXFA4, CP, CPB2, CPED1, CPN1, CPN2, CPNE9, CPPED1, CPQ, CPS1, CPT1A, CPT1C, CPVL, CRABP1, CRACR2B, CRAT, CRB3, CRBN, CREB3L1, CREBL2, CREG1, CREG2, CRELD1, CRIP3, CROT, CRP, CRTAP, CRYBG1, CRYL1, CRYZ, CSDC2, CSPG4, CSRNP3, CST6, CTBS, CTDSP2, CTH, CTNS, CTSC, CTSF, CTSK, CTTNBP2, CUEDC2, CUL4B, CUL7, CUL9, CUNH10ORF53, CUNH10ORF62, CUNH11ORF42, CUNH11ORF54, CUNH12ORF56, CUNH14ORF28, CUNH19ORF44, CUNH1ORF122, CUNH1ORF50, CUNH1ORF53, CUNH22ORF39, CUNH2ORF68, CUNH2ORF69, CUNH3ORF70, CUNH4ORF33, CUNH5ORF63, CUNH6ORF120, CUNH6ORF136, CUNH6ORF89, CUNH8ORF76, CUTC, CUX1, CXCL12, CXCL17, CXCR3, CXXC5, CYP1A1, CYP1A2, CYP2F1, CYP3A14, CYP3A17, CYP7A1, CYREN, CYTB, CYYR1, D2HGDH, DAB2IP, DACT1, DAO, DAP, DAPK2, DBP, DBT, DCAF11, DCAF8, DCBLD2, DCP1B (PMID 34492290)
- DCUN1D2, DCXR, DDAH1, DDC, DDI2, DDO, DDT, DDX10, DDX11, DDX17, DDX28, DECR1, DECR2, DEDD2, DEFB123, DENND1A, DENND1B, DENND2B, DENND4A, DENND6A, DENND6B, DEPDC7, DEPTOR, DERA, DGAT1, DGCR6L, DHCR24, DHCR7, DHDH, DHRS1, DHRS11, DHRS3, DHRS7, DHTKD1, DIMT1, DIO1, DIP2A, DIP2C, DIPK1B, DIS3L2, DIXDC1, DLG2, DMGDH, DNAAF9, DNAH11, DNAH14, DNAH2, DNAH8, DNAI1, DNAJB9, DNAJC28, DNAJC30, DNAJC6, DNASE1L1, DNHD1, DNM1, DNM3, DNMT3B, DNPH1, DOCK3, DOCK4, DOCK6, DPF3, DPM3, DPP4, DPY30, DPYD, DPYS, DRAM2, DRC3, DST, DSTN, DTNA, DTWD1, DTWD2, DUSP15, DUSP28, DYNC2H1, DYNC2I2, DYNC2LI1, DYRK1B, DYRK3, DZIP3, EBP, EBPL, ECHDC1, ECHDC3, ECHS1, ECI1, ECI2, ECM1, ECM2, ECRG4, EDARADD, EDC3, EDEM2, EDN3, EEF1AKMT3, EEF2K, EEIG2, EFCAB2, EFCC1, EFHD1, EFNA1, EFNA5, EGFR, EGLN1, EHBP1, EHMT1, EID2, EIF4A2, EIF4EBP2, EIF4EBP3, ELAPOR1, ELAPOR2, ELMO3, ELMOD3, ELP4, EMC10, EMC9, EMID1, EML1, EML5, EML6, ENDOG, ENHO, ENOSF1, ENPEP, ENPP2, ENSA, ENTHD1, ENTPD4, ENTPD7, ENTPD8, EPB41L4B, EPB41L5, EPG5, EPHB6, EPHX1, EPHX2, EPM2A, EPN1, EPOR, ERAL1, ERAP1, ERBB3, ERC1, ERCC6L2, ERGIC3, ERICH3 (PMID 34492290)
- ERLEC1, ERMARD, ERN1, ERP29, ESR1, ESRP2, ETFB, ETFBKMT, ETFDH, ETNK2, ETNPPL, EVA1A, EVI5, EXOC3L4, EXOC4, EXOC6, EXOC6B, EXTL1, EXTL2, EZH1, F10, F11, F11R, F12, F2, F2R, F5, F7, F9, FAAH, FAAP100, FAAP24, FABP7, FADD, FADS6, FAH, FAM114A1, FAM131C, FAM13C, FAM149B1, FAM161A, FAM162A, FAM168A, FAM169B, FAM171B, FAM184B, FAM185A, FAM20A, FAM20B, FAM210B, FAM234A, FAM241A, FAM3A, FAM78B, FAM81A, FAM8A1, FARP2, FASTKD2, FAT4, FAXDC2, FBF1, FBLN1, FBP1, FBXL20, FBXL8, FBXO16, FBXO21, FBXO3, FBXO31, FBXO8, FBXO9, FCHO2, FCSK, FDFT1, FDPS, FDXR, FETUB, FFAR4, FGB, FGD2, FGD6, FGF1, FGF12, FGF13, FGFR2, FGFR4, FGG, FGGY, FGL1, FHIP2A, FHIP2B, FHIT, FHOD3, FICD, FIG4, FIS1, FITM1, FKBP2, FKBP8, FKBPL, FLAD1, FLCN, FLOT1, FLOT2, FLT3LG, FLT4, FLYWCH1, FMO1, FMO2, FMO5, FN1, FN3K, FNDC10, FNDC3A, FNDC4, FNIP1, FNIP2, FOCAD, FOXA2, FOXN1, FOXN3, FOXO3, FOXO4, FOXP2, FOXP4, FPGS, FPGT, FREM1, FRK, FRRS1, FSTL1, FTCD, FTO, FUCA1, FUCA2, FUOM, FUT7, FUZ, FXYD1, FXYD2, FXYD7, FYB2, FYCO1, FZD10, FZD2, FZD3, G6PC1, GAA, GAB1, GABARAPL2 (PMID 34492290)
- GALK1, GALM, GALNS, GALNT14, GAMT, GANAB, GANC, GAREM1, GAS2, GAS6, GAS8, GASK1B, GATB, GATD3, GATM, GBE1, GC, GCAT, GCDH, GCGR, GCHFR, GCKR, GCSAM, GCSH, GDF2, GDPD1, GDPGP1, GEMIN2, GEMIN6, GEN1, GFRA1, GFRA3, GFUS, GGA2, GGACT, GGCX, GGH, GGT1, GHR, GID4, GIGYF1, GIGYF2, GINS1, GJB2, GJB6, GK5, GLB1, GLDC, GLI4, GLMP, GLOD5, GLP2R, GLRX2, GLS2, GLYCTK, GMFG, GMPPB, GNAT1, GNB1L, GNE, GNG4, GNG7, GNPDA1, GNPTAB, GNPTG, GOLGB1, GOLIM4, GOLM2, GOT1, GPAM, GPAT2, GPAT4, GPATCH1, GPC5, GPD1, GPHN, GPLD1, GPM6A, GPR108, GPR137B, GPR146, GPR153, GPR156, GPR37, GPR39, GPT, GPT2, GRAMD1B, GRAMD4, GRAP2, GRB14, GREB1L, GREM1, GREM2, GRHL2, GRHPR, GRIA2, GRID2IP, GRK1, GRM5, GSDMA, GSTA4, GSTK1, GSTM2, GSTZ1, GTF2H4, GTPBP2, GTPBP3, GTPBP8, GUCD1, GUK1, GUSB, GYPC, GYS2, H1-1, HAAO, HABP2, HABP4, HACE1, HACL1, HADH, HAGH, HAGHL, HAL, HAO1, HAPLN4, HAUS4, HAX1, HBP1, HCAR1, HCN3, HDAC3, HDAC5, HDAC6, HDHD3, HDLBP, HEATR5B, HECA, HECTD2, HECTD3, HECW2, HEPH, HERC1, HERC3, HERPUD1, HEXA, HEXD, HEYL, HFE, HGFAC (PMID 34492290)
- HGSNAT, HHAT, HHEX, HIBADH, HIBCH, HINT2, HLTF, HLX, HMCN1, HMCN2, HMGCL, HMGCS2, HNF1A, HNF4A, HNF4G, HOGA1, HOMEZ, HOOK2, HOXC4, HOXD3, HPD, HPN, HPRT1, HPS3, HPS6, HRG, HS1BP3, HS2ST1, HS6ST2, HSBP1, HSBP1L1, HSCB, HSD11B1, HSD17B10, HSD17B11, HSD17B13, HSD17B14, HSD17B2, HSD17B3, HSD17B4, HSD17B7, HSD17B8, HSD3B7, HSDL2, HSF2BP, HTATIP2, HTRA2, HTRA3, HVCN1, HYAL1, HYI, HYKK, IAH1, IARS2, ICA1, IDE, IDH2, IDH3G, IDO2, IDS, IDUA, IFFO1, IFITM10, IFITM5, IFNB1, IFT172, IFT27, IFT80, IGF1, IGF2, IGFALS, IGFBP3, IGFBP4, IGHMBP2, IGLON5, IGSF1, IGSF10, IHH, IKBKB, IKZF4, IL13RA2, IL15, IL16, IL17C, IL2RB, IL6R, ILDR1, ILRUN, IMMP2L, IMPA2, IMPACT, INF2, ING1, INHBC, INO80B, INS, INSIG1, INSIG2, INSR, INSYN1, INVS, IPO8, IQCG, IQGAP2, IRAK2, IRF6, IRGQ, IRS1, ISCA1, ISCU, ISOC2, ITFG1, ITGA1, ITGA11, ITGA2B, ITGA7, ITGB3, ITIH1, ITIH2, ITIH3, ITIH4, ITM2B, ITPKB, ITPR2, IVD, JADE2, JARID2, JCAD, JMJD1C, JOSD1, KALRN, KANK1, KANK2, KAT6B, KATNIP, KBTBD12, KBTBD4, KCNB1, KCNG2, KCNH2, KCNH4, KCNJ12, KCNJ3, KCNK5, KCNMA1, KCNN2, KCNQ1, KCNS3, KCNT2, KCP (PMID 34492290)
- KCTD21, KCTD3, KCTD7, KDELR2, KDF1, KDM4B, KDM4C, KDM8, KDR, KEAP1, KEL, KHDRBS3, KHK, KHNYN, KIAA0825, KIAA1107, KIAA1671, KIAA1755, KIF13A, KIF13B, KIF16B, KIF1A, KIRREL3, KL, KLB, KLF1, KLF15, KLHDC8B, KLHDC9, KLHL11, KLHL17, KLHL22, KLHL24, KLHL38, KLKB1, KMO, KMT2A, KMT2C, KNG1, KPTN, KRCC1, KRT25, KRT7, KRT78, KYAT1, KYAT3, KYNU, L2HGDH, L3MBTL3, LACTB, LAMA1, LAMA2, LAMA3, LAMA4, LAMC3, LAMP1, LAMP2, LAMTOR5, LARGE2, LAYN, LCAT, LCMT2, LCORL, LDHD, LDLRAP1, LDOC1, LEAP2, LECT2, LGALS12, LGALS2, LGI4, LGR6, LHPP, LHX2, LIAS, LIMCH1, LIMK2, LIMS2, LIN7A, LIN7B, LINGO4, LIPC, LIPE, LIPT2, LLGL2, LMAN2, LMAN2L, LMBR1L, LMBRD1, LMF1, LMNTD2, LMO2, LMOD3, LONP2, LPGAT1, LPIN2, LPIN3, LRAT, LRATD2, LRBA, LRFN3, LRFN4, LRG1, LRIG1, LRMDA, LRP1, LRP2BP, LRP3, LRP5, LRP6, LRPAP1, LRRC20, LRRC28, LRRC4B, LRRC51, LRRC55, LRRC58, LRRC61, LRRC75B, LRRN4CL, LSM10, LSS, LTC4S, LURAP1, LUZP1, LXN, LYPD1, LYPLAL1, LYRM4, LYRM7, LYRM9, LZTFL1, LZTS3, MACC1, MACROD1, MAD1L1, MAGI1, MAGI2, MAGT1, MAML2, MAN1A1, MAN1C1, MAN2A1, MAN2B1, MAN2B2, MAN2C1, MANBA, MANEA, MAOA, MAOB (PMID 34492290)
- MAP1LC3A, MAP1LC3B, MAP2K5, MAP2K6, MAP3K13, MAP4K2, MAPRE3, MARCHF2, MARCHF3, MARF1, MASP1, MASP2, MAST4, MAT1A, MAVS, MBD5, MBL2, MBLAC1, MBNL3, MBP, MBP2, MBTD1, MCC, MCCC1, MCCC2, MCEE, MCM10, MCOLN1, MCRIP2, MCTP1, MDGA1, MECR, MED11, MED22, MED9, MEFV, MEGF6, MEGF8, MEN1, MEP1B, METAP1D, METTL18, METTL24, METTL8, MFAP2, MFAP4, MFSD2A, MFSD2B, MFSD3, MFSD8, MGAT2, MGLL, MGMT, MGST1, MGST2, MIA, MIA2, MIB2, MICU1, MIF4GD, MIIP, MINDY4, MINK1, MIOX, MIPEP, MISP3, MKS1, MLEC, MLST8, MLXIPL, MMAA, MME, MMEL1, MMP20, MMP23B, MMUT, MNAT1, MOCS1, MOSPD1, MOV10, MOXD1, MPC1, MPC2, MPDU1, MPDZ, MPG, MPLKIP, MPND, MPP2, MPPE1, MPZ, MPZL2, MRAP, MROH1, MROH2A, MROH6, MROH7, MRPL16, MRPL41, MRPS17, MRPS21, MSMB, MSRA, MSRB1, MSRB2, MSS51, MST1, MTA3, MTARC1, MTARC2, MTCP1, MTERF1, MTFMT, MTFP1, MTHFD1, MTHFS, MTMR12, MTMR3, MTMR4, MTMR9, MTNAP1, MTRES1, MTSS1, MTTP, MTURN, MUG1, MVB12A, MVB12B, MVK, MXRA8, MYCBP2, MYCL, MYH10, MYH7B, MYLK, MYO1B, MYO1D, MYO6, MYOC, MYOZ3, MYRF, MYRIP, N4BP2, N4BP2L1, NAA80, NAAA, NAALADL2, NACC2, NADK, NAGA (PMID 34492290)
- NAGLU, NAGS, NAPEPLD, NAPRT, NARS2, NAT14, NATD1, NAXD, NBR1, NCCRP1, NCOA2, ND2, ND3, ND4, ND4L, NDFIP1, NDRG2, NDRG3, NDST1, NDST2, NDUFA13, NDUFA2, NDUFA3, NDUFA7, NDUFAF3, NDUFB3, NDUFB4, NDUFB5, NDUFB6, NDUFB7, NDUFB8, NDUFB9, NDUFS1, NDUFS2, NDUFS5, NDUFS6, NDUFS7, NDUFS8, NDUFV1, NEDD4L, NEIL2, NEK10, NEK8, NELFE, NET1, NEURL1B, NFATC4, NFE2L3, NFIA, NFIB, NFIX, NFKBIL1, NFS1, NFXL1, NGFR, NHERF4, NICOL1, NINJ1, NIPA1, NIPAL3, NIPSNAP1, NISCH, NIT2, NKAPL, NLK, NLRX1, NME4, NME6, NMNAT3, NMRAL1, NMRK1, NNMT, NNT, NPEPL1, NPEPPS, NPRL2, NPRL3, NR0B2, NR1D2, NR1H3, NR1H4, NR1I2, NR1I3, NR3C1, NR3C2, NR6A1, NRAP, NRBP2, NREP, NRG4, NSDHL, NSMF, NT5M, NTAN1, NTHL1, NTPCR, NUBPL, NUCB1, NUDT12, NUDT13, NUDT14, NUDT16L1, NUDT18, NUDT6, NUP62CL, NXF1, NXPH1, NYNRIN, OAF, OAT, OCA2, OGDHL, OGT, OIT3, OLFML1, OLFML2A, OLR1, ONECUT1, OPHN1, OPLAH, ORMDL3, OS9, OSBPL1A, OSBPL3, OSBPL6, OSCP1, OTC, OTOS, OTUD5, OXSM, P2RY14, P3H3, P4HA1, P4HA3, P4HB, P4HTM, PABIR1, PACC1, PACS1, PACS2, PACSIN3, PAFAH2, PAGR1, PAH, PALMD, PALS2, PAM, PAMR1, PAN2, PANK1 (PMID 34492290)
- PANX1, PAPLN, PAQR7, PARD3, PARD3B, PARK7, PARM1, PARN, PARP10, PARP16, PARP4, PARP9, PATZ1, PAXX, PBLD, PBX1, PC, PCBD1, PCCA, PCCB, PCDH1, PCDH12, PCDH15, PCED1A, PCGF3, PCID2, PCK1, PCK2, PCMTD1, PCP4L1, PCSK6, PCSK9, PCTP, PCYOX1, PCYT2, PDCD4, PDE3B, PDE6C, PDE7A, PDE7B, PDE8A, PDE9A, PDGFD, PDIA4, PDIA5, PDK1, PDK2, PDLIM2, PDP2, PDPR, PDXP, PDZK1, PDZK1IP1, PEBP1, PEBP4, PECR, PELI3, PEMT, PEPD, PER3, PET100, PEX11A, PEX11B, PEX11G, PEX13, PFKFB1, PFKFB4, PFN4, PGAP1, PGAP4, PGGHG, PGLYRP1, PGLYRP2, PGM1, PGRMC1, PGRMC2, PHF1, PHF21B, PHGDH, PHKA1, PHKA2, PHKB, PHLPP1, PHOSPHO1, PHOSPHO2, PHTF1, PHYH, PIEZO2, PIGG, PIGM, PIGN, PIGP, PIGR, PIGV, PIGZ, PIK3C3, PIK3R1, PINK1, PIPOX, PITPNM3, PKLR, PKP4, PLA1A, PLA2G12B, PLA2G6, PLA2G7, PLAG1, PLBD1, PLBD2, PLCB1, PLCE1, PLCL2, PLD6, PLEKHA5, PLEKHA6, PLEKHD1, PLEKHH3, PLG, PLIN1, PLIN3, PLP1, PLP2, PLPP2, PLPP6, PLPPR1, PLS1, PLSCR4, PLXDC1, PLXNA2, PLXND1, PMFBP1, PMPCB, PMS1, PMVK, PNKD, PNMA1, PNPLA7, PNRC2, POC1A, POFUT3, POGLUT1, POLDIP2, POLG, POMGNT2, POMK, POMT1, PON1, PON2, PON3, POR (PMID 34492290)
- POU5F1, PPA2, PPARA, PPARGC1A, PPM1B, PPM1F, PPM1K, PPM1L, PPP1R1A, PPP1R21, PPP1R26, PPP1R35, PPP1R3C, PPP1R3E, PPP2R5A, PPP4R4, PRAF2, PRAP1, PRDX3, PRDX5, PRELP, PRICKLE3, PRKAB1, PRKAG3, PRKCA, PRKD2, PRKDC, PRKN, PROC, PRODH2, PROM1, PROM2, PROS1, PROZ, PRPF39, PRPS1L1, PRR15L, PRRT2, PRSS53, PRUNE2, PRXL2A, PSAT1, PSCA, PSD3, PSEN2, PSMB8, PSPH, PTCD2, PTDSS2, PTER, PTGR2, PTGR3, PTGS1, PTH1R, PTN, PTOV1, PTP4A3, PTPA, PTPRCAP, PTPRF, PTPRH, PTPRJ, PTPRM, PTRH1, PUS7L, PXMP2, PXMP4, PXYLP1, PYCR1, PYCR3, PYGO1, PYGO2, PYROXD2, QDPR, QPRT, R3HDM2, R3HDML, RAB11B, RAB17, RAB27A, RAB27B, RAB31, RAB32, RAB37, RAB3IP, RAB40B, RAB43, RAB5B, RAB6B, RABEP2, RABGAP1, RABGAP1L, RABIF, RAD50, RALGAPA2, RALGPS1, RAPGEF4, RAPGEFL1, RAPH1, RARRES2, RARS2, RASAL2, RASSF5, RASSF7, RBL2, RBM12B, RBM41, RBM43, RBP4, RBP5, RCBTB2, RCCD1, RD3L, RDH10, RDH11, RDH13, RDX, REEP1, REEP4, REEP6, RELN, REM1, REN, RENBP, REPIN1, REPS2, RERE, RETREG1, RETREG2, RETSAT, RFTN2, RFXANK, RGL3, RHBG, RHOH, RHOT1, RIBC1, RIDA, RILP, RIMS1, RIN2, RINL, RMDN1, RMDN2, RMND1, RMND5A, RNASE10, RNF125, RNF128, RNF13 (PMID 34492290)
- RNF135, RNF139, RNF144B, RNF152, RNF157, RNF167, RNF169, RNF216, RNF26, RNF31, RNF5, ROBO1, ROGDI, ROMO1, ROR2, RORC, RPAIN, RPL3L, RPS27L, RPS6KA2, RPUSD1, RRAS2, RSPH3, RTKN, RTN4RL1, RTP3, RTTN, RUNX1T1, RUSF1, RWDD2A, RWDD3, RXRA, RXYLT1, RYR1, S100G, SAMD10, SAMD13, SAMD14, SAPCD1, SARAF, SARDH, SARM1, SAT2, SATB1, SAV1, SAYSD1, SBF1, SBK1, SBSPON, SCAPER, SCARB1, SCARF1, SCD5, SCG5, SCLY, SCO2, SCPEP1, SCRN2, SCUBE2, SDC1, SDC2, SDCCAG8, SDF4, SDHA, SDHAF3, SDHC, SDR39U1, SDR42E1, SDS, SDSL, SEBOX, SEC11C, SEC14L2, SEC14L3, SEC16A, SEC22A, SEC23A, SEC31B, SEC62, SELENBP1, SELENOO, SELENOP, SEMA3B, SEMA4B, SEMA4D, SEMA4G, SEMA5B, SEPHS2, SEPTIN1, SEPTIN4, SERINC5, SERPINA10, SERPINA11, SERPINA3, SERPINA3K, SERPINA6, SERPIND1, SERPINF1, SERPINF2, SERPING1, SESN1, SETBP1, SETD7, SETD9, SFI1, SFTPD, SFXN2, SGF29, SGIP1, SGK2, SGPL1, SGSH, SGSM1, SH2B1, SH2B2, SH3BGRL2, SH3BP2, SH3D19, SH3RF3, SHANK2, SHISAL1, SHLD1, SHLD2, SHMT1, SHMT2, SHPK, SHPRH, SHROOM1, SI, SIGIRR, SIGMAR1, SIL1, SIPA1L1, SIRT2, SIRT4, SIRT5, SIX5, SKIC2, SLC10A1, SLC12A5, SLC12A7, SLC12A8, SLC13A2, SLC13A3, SLC16A10, SLC16A12, SLC16A2, SLC16A4, SLC17A1, SLC17A2 (PMID 34492290)
- SLC17A4, SLC17A8, SLC18B1, SLC1A1, SLC1A2, SLC20A2, SLC22A2, SLC22A3, SLC22A7, SLC23A1, SLC25A1, SLC25A10, SLC25A11, SLC25A13, SLC25A20, SLC25A23, SLC25A30, SLC25A42, SLC25A47, SLC26A1, SLC26A4, SLC26A6, SLC26A8, SLC27A1, SLC27A2, SLC27A3, SLC27A5, SLC29A1, SLC2A2, SLC2A9, SLC30A2, SLC34A1, SLC35A3, SLC35D1, SLC35D2, SLC35E1, SLC35E3, SLC35F5, SLC36A1, SLC37A4, SLC38A10, SLC38A11, SLC38A3, SLC38A4, SLC38A9, SLC39A14, SLC39A4, SLC39A8, SLC40A1, SLC43A1, SLC44A3, SLC46A1, SLC46A3, SLC4A1, SLC4A4, SLC51A, SLC5A2, SLC66A1, SLC66A2, SLC66A3, SLC6A13, SLC6A18, SLC7A8, SLC8B1, SLC9A7, SLC9A8, SLC9C1, SLCO2B1, SLX1A, SMAD9, SMARCA2, SMARCC2, SMCR8, SMG6, SMIM1, SMIM10L1, SMIM19, SMIM8, SMLR1, SMO, SMOC1, SMPDL3A, SMPDL3B, SMURF1, SNAP91, SNAPIN, SNCAIP, SNTB1, SNX14, SNX15, SNX29, SNX33, SOCS2, SOD1, SORBS1, SORBS2, SORCS2, SORD, SOWAHB, SPATA13, SPATA24, SPATA2L, SPATA6L, SPG21, SPICE1, SPINK1, SPINK4, SPIRE1, SPIRE2, SPNS1, SPP2, SPRYD4, SPSB3, SPTB, SPTBN2, SQOR, SRBD1, SRD5A2, SREBF2, SRPX, SRRM2, SS18L1, SSBP2, SSC4D, SSH3, SSR4, ST13, ST3GAL1, ST3GAL6, ST6GAL1, ST6GALNAC3, ST6GALNAC6, STAB1, STAR, STARD10, STARD4, STARD5, STAT5B, STD1, STD2, STEAP3, STIM1, STK25, STK32A, STK38, STK4, STOM, STRIP2, STX1B, STX4 (PMID 34492290)
- STXBP6, SUCLG1, SUCLG2, SUCNR1, SUDS3, SUFU, SUGCT, SUOX, SUPT3H, SURF6, SUSD2, SUV39H1, SVIL, SWAP70, SYAP1, SYDE2, SYNE2, SYNGR1, SYNM, SYNPO2, SYT5, SYTL1, TAB3, TAF5, TAF7L, TAL1, TAL2, TANGO2, TANGO6, TAPBP, TAPT1, TARS2, TARS3, TASL, TAT, TBC1D16, TBC1D17, TBC1D24, TBC1D31, TBC1D32, TBC1D5, TBC1D8, TBC1D8B, TBCCD1, TBCD, TBCEL, TBL1X, TBXA2R, TCEA2, TCEA3, TCEANC, TCN2, TCP11L1, TCP11L2, TCTA, TDO2, TDP1, TDRD9, TEC, TECPR1, TECR, TEF, TEFM, TENM3, TERB2, TERF2IP, TESK2, TEX2, TEX264, TFAP4, TFB1M, TFR2, TGFBR2, TGIF2, TGM2, THADA, THAP11, THAP3, THAP4, THAP5, THAP7, THNSL1, THNSL2, THRA, THRB, THRSP, TIGD3, TIMELESS, TKFC, TLCD5, TLE2, TLE5, TLR6, TM6SF2, TM7SF2, TMBIM6, TMC3, TMCC2, TMED3, TMED4, TMED6, TMEM102, TMEM108, TMEM116, TMEM117, TMEM120B, TMEM125, TMEM129, TMEM135, TMEM140, TMEM143, TMEM144, TMEM150A, TMEM150B, TMEM150C, TMEM161A, TMEM169, TMEM17, TMEM175, TMEM177, TMEM186, TMEM192, TMEM204, TMEM205, TMEM212, TMEM219, TMEM229A, TMEM231, TMEM233, TMEM234, TMEM236, TMEM240, TMEM245, TMEM25, TMEM254, TMEM30B, TMEM37, TMEM39B, TMEM41A, TMEM42, TMEM45B, TMEM52, TMEM53, TMEM59, TMEM63A, TMEM79, TMEM82, TMEM86B, TMEM91, TMEM94 (PMID 34492290)
- TMEM98, TMLHE, TMOD1, TMPPE, TMPRSS2, TMPRSS4, TMPRSS6, TMT1A, TMT1B, TMTC1, TMTC2, TMTC4, TMUB2, TNFAIP8L3, TNFSF10, TNFSF13B, TNKS1BP1, TNNC1, TNRC18, TNRC6C, TNS1, TNS2, TOLLIP, TOM1L2, TOMM40L, TOMM5, TONSL, TOPORS, TOR1AIP1, TOX, TOX2, TP53I13, TP53INP1, TPD52L1, TPK1, TPP1, TPPP, TPPP2, TPR, TPRA1, TPST1, TRADD, TRAF4, TRAFD1, TRAK2, TRAM1, TRANK1, TRAP1, TRAPPC1, TRAPPC11, TRAPPC12, TRAPPC4, TRAPPC6A, TRAPPC9, TRIB3, TRIL, TRIM10, TRIM32, TRIM41, TRIM50, TRIM56, TRIM62, TRIM65, TRIM69, TRIM7, TRIP4, TRPC3, TRPM2, TRPM3, TRPM7, TRPT1, TRPV6, TRUB2, TSC2, TSC22D3, TSHZ1, TSPAN11, TSPAN12, TSPAN15, TSPAN3, TSPAN31, TSPAN33, TSPAN5, TSPAN7, TSPAN9, TSPO, TSPO2, TSPYL1, TSPYL2, TSSK4, TST, TSTD1, TSTD3, TTC28, TTC33, TTC36, TTC38, TTC39B, TTC39C, TTC8, TTC9, TTLL5, TTPA, TTR, TTYH2, TUT1, TUT4, TVP23A, TWNK, TWSG1, TXLNG, TXN2, TXNDC11, TXNDC15, TXNDC16, TXNDC5, TXNRD2, TYMP, TYSND1, UBAP1L, UBASH3B, UBE2H, UBE2L6, UBE3A, UBE4B, UBN1, UBQLN2, UBQLN4, UBR2, UBR3, UBR4, UBXN6, UCK1, UCKL1, UCMA, UCP3, UGT2B21, UGT2B22, UNC119, UNC13B, UNC80, UPB1, UPK3B, UQCC4, UQCC5, UROC1, UROD, UROS, USF2, USP13 (PMID 34492290)
- USP2, USP22, USP27X, USP30, USP34, USP40, UTRN, VAMP4, VAMP5, VAMP7, VDR, VEPH1, VILL, VIPAS39, VIPR1, VKORC1, VMA21, VNN1, VOPP1, VPS11, VPS25, VPS26B, VPS28, VPS33A, VPS41, VPS51, VPS8, VPS9D1, VSIR, VTN, VWA1, VWA5A, VWA7, VWA8, WASF3, WASHC3, WASHC5, WBP1, WDR19, WDR24, WDR45, WDR5B, WDR7, WDR81, WDTC1, WIPI1, WNT3, WNT9B, WRN, WWC2, WWOX, XAF1, XBP1, XDH, XPC, XRCC2, XRCC4, XRRA1, XYLB, XYLT2, YIPF4, YPEL2, YPEL3, ZBED5, ZBED6, ZBTB16, ZBTB20, ZBTB26, ZBTB37, ZBTB4, ZBTB40, ZBTB44, ZBTB45, ZBTB47, ZBTB6, ZC3H10, ZC3H6, ZC3H7B, ZC3HAV1, ZC4H2, ZCCHC4, ZDHHC12, ZDHHC14, ZDHHC15, ZDHHC2, ZDHHC24, ZDHHC8, ZER1, ZFAND2B, ZFP2, ZFYVE1, ZFYVE21, ZHX2, ZHX3, ZKSCAN8, ZNF106, ZNF174, ZNF248, ZNF318, ZNF322, ZNF33B, ZNF358, ZNF362, ZNF385B, ZNF395, ZNF423, ZNF449, ZNF48, ZNF521, ZNF524, ZNF558, ZNF576, ZNF579, ZNF592, ZNF608, ZNF609, ZNF618, ZNF667, ZNF683, ZNF691, ZNF697, ZNF7, ZNF76, ZNF771, ZNF775, ZNF784, ZNF786, ZNF862, ZNF865, ZNHIT2, ZNRF1, ZRANB1, ZSCAN2, ZZEF1 (PMID 34492290)

The compound affects the expression of mRNA:
- ABCG1, ACSL3, ADAMTS5, ADCY7, AFG2A, ALMS1, ASB4, ATAD2, ATP2B2, ATXN7, AVIL, BLM, BMAL1, BUB1B, CA3, CARD14, CARNS1, CCNG2, CD248, CDC16, CDHR1, CITED2, CMYA5, CNTFR, CREBRF, CRYGA, CRYM, CTSO, CUNH21ORF91, CYP3A15, DCSTAMP, DGKQ, DMPK, DOLK, DUOX2, EFS, ERRFI1, ESPNL, EXOG, FAM117A, FBXO32, FNDC5, FRAT2, FXN, FZD4, FZD5, GADD45B, GCK, GJA5, GLRX5, GLUL, GRAMD2A, GRB7, HCFC1R1, HELLS, HMGCS1, HOMER2, IFT74, IL17RE, KCNMB2, KIF20B, KLF9, LEF1, LNX2, MAFB, METTL1, MND1, MPV17L, MSH2, MSMO1, MSTO1, MTHFD1L, MXD4, MYBL2, MYLIP, MYOM1, NANOS1, NCAPD3, NME7, NOP9, NR2C2AP, NUP37, OSGIN1, PARS2, PAXIP1, PCLAF, PDK4, PGM3, PHETA1, PIRT, PKDCC, PLEKHG3, PNRC1, POLA1, POLL, POP7, PRG4, PRMT6, PTPN7, RAB34, RASSF10, RECQL4, RGCC, RPP40, RPUSD4, SAG, SEC24D, SLC12A2, SLC23A3, SLC39A3, SNRPA, SOX12, SREBF1, SSTR1, STARD13, SYCP3, TBL2, THBS2, TLR7, TMC5, TOB1, TOP2A, TTC6, UBB, UBC, ULK1, UNG, USP31, VASN, VEGFA, WDCP, WDR18, ZBTB9 (PMID 34492290)

Compound: Thioacetamide (MeSH D013853)
